A KEGG ortholog group

## Reactions catalysed
* alpha-Pinene-oxide <=> (Z)-2-Methyl-5-isopropylhexa-2,5-dienal (R04040)

## Pathways
* Pinene, camphor and geraniol degradation (map00907)

## Functional classification
* Enzymes > 5. Isomerases > 5.5  Intramolecular lyases > 5.5.1  Intramolecular lyases (only sub-subclass identified to date) > 5.5.1.10  this ortholog

The ortholog described above: alpha-pinene-oxide decyclase
KEGG ortholog K26397
EC: 5.5.1.10

## Cross-references
* GO: 0018851

## References
* Dubessay P et al. Cloning and Characterization of the Gene Encoding Alpha-Pinene Oxide Lyase Enzyme (Pralpha-POL) from Pseudomonas rhodesiae CIP 107491 and Production of the Recombinant  Protein in Escherichia coli. Appl Biochem Biotechnol 185:676-690 (2018) doi:10.1007/s12010-017-2685-z
